H2 + a ubiquinone + 2 H(+)(in) = a ubiquinol + 2 H(+)(out)
Rhea reaction RHEA:29055

Left side:
- H2 [dihydrogen]: CHEBI:18276; formula H2, charge 0; SMILES [H][H]
- a ubiquinone: POLYMER:9565; formula C9H10O4(C5H8)n, charge (0)(0)n; polymer of CHEBI:16389
- 2 x H(+) [hydron] (inside): CHEBI:15378; formula H, charge 1; SMILES [H+]
Right side:
- a ubiquinol: POLYMER:9566; formula C9H12O4(C5H8)n, charge (0)(0)n; polymer of CHEBI:17976
- 2 x H(+) [hydron] (outside): CHEBI:15378; formula H, charge 1; SMILES [H+]
Status: approved, transport across a membrane, chemically balanced.
